1(3)-O-(alk-1-enyl)-glycerol
============================

SwissLipids class SLM:000117132.
Abbreviation:  MG(P-) | MAG(P-)
Synonyms: Monoacylglycerol (P-)
Parent class: Monoalkylglycerol
Formula: C5H9O3R
SMILES: OCC(O)COC=C[*]
ChEBI: CHEBI:77998
Subclasses: 1-O-(alk-1Z-enyl)-sn-glycerol
Lipid structures in the class: 16